A KEGG ortholog group

## Pathways
  RNA degradation (map03018)

## Functional classification
  KEGG Orthology (KO) > Brite Hierarchies > Protein families: genetic information processing > Messenger RNA biogenesis
  Messenger RNA biogenesis > Eukaryotic type > mRNA surveillance and transport factors > mRNA cycle factors > P-body specific factors
  Messenger RNA biogenesis > Eukaryotic type > mRNA degradation factors > 5'-3' decay > Decapping complex

The ortholog described above: mRNA-decapping enzyme 1B
KEGG ortholog K12611
Symbol: DCP1B
EC: 3.-.-.-

## Genes in model organisms
  Homo sapiens (human): DCP1B
  Mus musculus (house mouse): Dcp1b
  Drosophila melanogaster (fruit fly): DCP1
  Caenorhabditis elegans (nematode): dcap-1
  Arabidopsis thaliana (thale cress): DCP1
  Rattus norvegicus (rat): Dcp1b
  Danio rerio (zebrafish): dcp1b
  Oryza sativa japonica (Japanese rice): 4334709, 4342837, 4349816, 4351547

## References
  Lykke-Andersen J. Identification of a human decapping complex associated with hUpf proteins in nonsense-mediated decay. Mol Cell Biol 22:8114-21 (2002) doi:10.1128/MCB.22.23.8114-8121.2002
  Iwasaki S et al. Characterization of Arabidopsis decapping proteins AtDCP1 and AtDCP2, which are essential for post-embryonic development. FEBS Lett 581:2455-9 (2007) doi:10.1016/j.febslet.2007.04.051
